EC 3.1.3.5: 5'-nucleotidase (BRENDA) (part 6 of 8)
Reaction: A 5'-ribonucleotide + H2O = a ribonucleoside + phosphate

Giordani, R.B.; Weizenmann, M.; Rosemberg, D.B.; De Carli, G.A.; Bogo, M.R.; Zuanazzi, J.A.; Tasca, T. Trichomonas vaginalis nucleoside triphosphate diphosphohydrolase and ecto-5-nucleotidase activities are inhibited by lycorine and candimine (2010), Parasitol. Int., 59, 226-231.
Organisms: Trichomonas vaginalis
Substrates and products: AMP + H2O -> adenosine + phosphate
Names used: ecto-5'-nucleotidase

Schreiber, R.; Castrop, H.; Kunzelmann, K. Allergen-induced airway hyperresponsiveness is absent in ecto-5-nucleotidase (CD73)-deficient mice (2008), Pflugers Arch., 457, 431-440.
Organisms: Mus musculus
Names used: CD73; ecto-5'-nucleotidase

Shirley, D.G.; Vekaria, R.M.; Sevigny, J. Ectonucleotidases in the kidney (2009), Purinergic Signal., 5, 501-511.
Organisms: Mus musculus, Rattus norvegicus
Substrates and products: AMP + H2O -> adenosine + phosphate [Mus musculus, Rattus norvegicus]
Inhibitors (-): ADP [Mus musculus, Rattus norvegicus]; ATP [Mus musculus, Rattus norvegicus]
Source tissue: kidney [Mus musculus, Rattus norvegicus]
Names used: ecto-5'-nucleotidase [Mus musculus, Rattus norvegicus]

Siebel, A.M.; Rico, E.P.; Capiotti, K.M.; Piato, A.L.; Cusinato, C.T.; Franco, T.M.; Bogo, M.R.; Bonan, C.D. In vitro effects of antiepileptic drugs on acetylcholinesterase and ectonucleotidase activities in zebrafish (Danio rerio) brain (2010), Toxicol. In Vitro, 24, 1279-1284.
Organisms: Danio rerio
Substrates and products: AMP + H2O -> adenosine + phosphate
Activators (+): phenytoin (0.5 and 1 mM enhance hydrolysis of AMP in crude brain membranes)
Localisation: membrane
Source tissue: brain
Names used: ectonuceotidase

Ogawa, Y.; Murayama, N.; Yanoshita, R. Molecular cloning and characterization of ecto-5-nucleotidase from the venoms of Gloydius blomhoffi (2009), Toxicon, 54, 408-412.
Organisms: Gloydius brevicaudus
Protein: B6EWW8
Substrates and products: AMP + H2O -> adenosine + phosphate
Source tissue: venom gland (in venom of Gloydius blomhoffi blomhoffi bound to exosome-like vesicles (analyzed by gel filtration))
Subunits: x * 64432, calculated; x * 64480, calculated
Molecular weight: 64432 Da (x * 64432, calculated); 64480 Da (x * 64480, calculated)
Names used: ecto-5'-nucleotidase

Russo-Abrahao, T.; Cosentino-Gomes, D.; Daflon-Yunes, N.; Meyer-Fernandes, J.R. Giardia duodenalis: biochemical characterization of an ecto-5'-nucleotidase activity (2011), Exp. Parasitol., 127, 66-71.
Organisms: Giardia intestinalis
Natural substrates and products: 5'-AMP + H2O -> adenosine + phosphate; 5'-CMP + H2O -> cytidine + phosphate; 5'-GMP + H2O -> guanosine + phosphate; 5'-IMP + H2O -> inosine + phosphate; 5'-UMP + H2O -> uridine + phosphate; 5'-nucleotidase catalyzes the hydrolysis of the phosphoric ester bond of nucleoside 5'-monophosphates, such as AMP, CMP, UMP, IMP and GMP, to the corresponding nucleosides and phosphate
Substrates and products: 5'-AMP + H2O -> adenosine + phosphate (best substrate)
Metals and ions: no effect on the enzyme activity by divalent cations or NaF
Inhibitors (-): Ammonium molybdate
Localisation: cell surface; membrane
Source tissue: trophozoite
pH optimum: 7.2 (assay at)
Temperature optimum: 37 °C (assay at)
Names used: ecto-5'-nucleotidase; the enzyme belongs to the the 5'-nucleotidase family

Vieira, D.P.; Paletta-Silva, R.; Saraiva, E.M.; Lopes, A.H.; Meyer-Fernandes, J.R. Leishmania chagasi: an ecto-3'-nucleotidase activity modulated by inorganic phosphate and its possible involvement in parasite-macrophage interaction (2011), Exp. Parasitol., 127, 702-707.
Organisms: Leishmania chagasi, Leishmania chagasi MHOM/BR/1974/PP75
Substrates and products: 5'-AMP + H2O -> adenosine + phosphate [Leishmania chagasi, Leishmania chagasi MHOM/BR/1974/PP75]
Source tissue: ecto-5'-nucleotidase activity is unaffected by growth of Leishmania chagasi at different phosphate concentration, overview [Leishmania chagasi]; promastigote [Leishmania chagasi]
pH optimum: 7 (assay at) [Leishmania chagasi]
Temperature optimum: 30 °C (assay at) [Leishmania chagasi]
Names used: ecto-5'-nucleotidase [Leishmania chagasi]

Pesi, R.; Allegrini, S.; Careddu, M.G.; Filoni, D.N.; Camici, M.; Tozzi, M.G. Active and regulatory sites of cytosolic 5'-nucleotidase (2010), FEBS J., 277, 4863-4872.
Organisms: Bos taurus
Protein: NT5C2 (O46411)
Natural substrates and products: 5'-IMP + H2O -> inosine + phosphate
Metals and ions: Mg2+ (activates)
Activators (+): 2,3-bisphosphoglycerate; ADP; ATP; diadenosine polyphosphate
KM: 0.04 mM for 5'-IMP (pH not specified in the publication, temperature not specified in the publication, recombinant mutant K311A); 0.05 mM for 5'-IMP (pH not specified in the publication, temperature not specified in the publication, recombinant mutant G319D); 0.06 mM for 5'-IMP (pH not specified in the publication, temperature not specified in the publication, recombinant mutant Y115A); 0.1 mM for 5'-IMP (pH not specified in the publication, temperature not specified in the publication, recombinant wild-type enzyme and mutant D396A)
Localisation: cytosol
Variants: D396A (site-directed mutagenesis, the mutant is only activable by 2,3-bisphosphoglycerate); F127E (site-directed mutagenesis); F36R (site-directed mutagenesis, inactive mutant); G319D (site-directed mutagenesis, the mutant shows altered kinetics compare to the wild-type enzyme); H428D (site-directed mutagenesis); I152D (site-directed mutagenesis); K311A (site-directed mutagenesis, the mutant shows altered kinetics compare to the wild-type enzyme); M436W (site-directed mutagenesis); N154D (site-directed mutagenesis, the mutant shows a decrease in the value of K50 for Mg2+ compared to the wild-type enzyme); R144E (site-directed mutagenesis); T56V (site-directed mutagenesis); Y115A (site-directed mutagenesis, the mutant behaves similar to the wild-type enzyme); Y55G (site-directed mutagenesis)
Subunits: tetramer (the active tetramer is formed by interaction between two identical dimers via interface B: this interface contains 28 aminoacid residues, of which 8 make hydrogen bonds)
Cloning: expression of His6-tagged wild-type and mutant enzymes
Purification: recombinant His6-tagged wild-type and mutant enzymes by nickel affinity chromatography
Names used: cN-II; cytosolic 5'-nucleotidase

Russo-Abrahao, T.; Cosentino-Gomes, D.; Gomes, M.T.; Alviano, D.S.; Alviano, C.S.; Lopes, A.H.; Meyer-Fernandes, J.R. Biochemical properties of Candida parapsilosis ecto-5'-nucleotidase and the possible role of adenosine in macrophage interaction (2011), FEMS Microbiol. Lett., 317, 34-42.
Organisms: Candida parapsilosis, Candida parapsilosis CCT 3834
Protein: ATCC 22019 [Candida parapsilosis, Candida parapsilosis CCT 3834]
Natural substrates and products: 5'-AMP + H2O -> adenosine + phosphate [Candida parapsilosis, Candida parapsilosis CCT 3834]
Metals and ions: Ca2+ (enzyme activity is increased by about 42% with addition of Mg2+ or Ca2+) [Candida parapsilosis]; Mg2+ (enzyme activity is increased by about 42% with addition of Mg2+ or Ca2+) [Candida parapsilosis]
Inhibitors (-): Ammonium molybdate [Candida parapsilosis]; no inhibition by sodium orthovanadate [Candida parapsilosis]
Specific activity: pH 4.5, intact cells hydrolyze 5'-AMP at a rate of 52.4 nmol phosphate/h/10_7 cells. 5'-AMP, 5'-IMP and 5'-UMP are hydrolyzed at similar rates, whereas 5'-GMP and 5'-CMP are hydrolyzed at lower rates [Candida parapsilosis]
Function: physiological function (the ecto-5'-nucleotidase plays a role in the control of extracellular nucleotide concentrations in the cell and is involved in the release of free adenosine into extracellular medium) [Candida parapsilosis]
pH optimum: 4.5 (assay at) [Candida parapsilosis]
Temperature optimum: 25 °C (assay at) [Candida parapsilosis]
Names used: ecto-5'-nucleotidase [Candida parapsilosis]

Martin-Satue, M.; Lavoie, E.G.; Fausther, M.; Lecka, J.; Aliagas, E.; Kukulski, F.; Sevigny, J. High expression and activity of ecto-5'-nucleotidase/CD73 in the male murine reproductive tract (2010), Histochem. Cell Biol., 133, 659-668.
Organisms: Mus musculus, Mus musculus C57BL/6, Rattus norvegicus
Natural substrates and products: 5'-AMP + H2O -> adenosine + phosphate [Mus musculus, Rattus norvegicus, Mus musculus C57BL/6]
Inhibitors (-): alpha,beta-methylene-ADP (a specific CD73 inhibitor) [Mus musculus]; alpha/beta-methylene-ADP (a specific CD73 inhibitor) [Rattus norvegicus]
Function: physiological function (the enzyme plays a role in the generation of extracellular adenosine, a key modulator of male fertility) [Mus musculus, Rattus norvegicus]
Source tissue: epididymis [Mus musculus]; epithelial cell (secretory epithelia from exocrine glands) [Mus musculus]; germ cell [Mus musculus]; interstitial cell [Mus musculus]; peritubular cell [Mus musculus]; reproductive system [Mus musculus]; Sertoli cell [Mus musculus]; smooth muscle cell [Mus musculus]; somatic cell [Mus musculus]; testis (high enzyme level. Ecto-5'-nucleotidase is immunolocalized in testes, in association with germinal cells along all stages of spermatogenesis, but not in spermatozoa) [Mus musculus]
pH optimum: 7.4 (assay at) [Mus musculus, Rattus norvegicus]
Temperature optimum: 37 °C (assay at) [Mus musculus, Rattus norvegicus]
Cloning: recombinant expression in COS-7 cells [Rattus norvegicus]
Names used: ecto-5'-nucleotidase/CD73 [Mus musculus, Rattus norvegicus]

Wallden, K.; Nordlund, P. Structural basis for the allosteric regulation and substrate recognition of human cytosolic 5-nucleotidase II (2011), J. Mol. Biol., 408, 684-696.
Organisms: Homo sapiens
Protein: NT5C2 (P49902)
Natural substrates and products: cytosolic 5'-nucleotidase II catalyzes the dephosphorylation of 6-hydroxypurine nucleoside 5'-monophosphates
Substrates and products: 5'-AMP + H2O -> adenosine + phosphate; 5'-dGMP + H2O -> deoxyguanosine + phosphate; 5'-GMP + H2O -> guanosine + phosphate; 5'-IMP + H2O -> inosine + phosphate; 5'-UMP + H2O -> uridine + phosphate; structural basis for the substrate specificity of cN-II: Arg202, Asp206, and Phe157 seem to be important residues for purine/pyrimidine selectivity
Metals and ions: Mg2+ (required, catalytically essential)
Activators (+): 2,3-bisphosphoglycerate (allosteric activation); ATP (allosteric activation); diadenosine polyphosphate (allosteric activation); structural basis for the allosteric activation of cN-II via a mechanism where an effector-induced disorder-to-order transition generates rearrangements within the catalytic site and the subsequent coordination of the catalytically essential magnesium. Central to the activation is the large transition of the catalytically essential Asp356. Neither substrate nor Mg2+ bound to this form, supporting an allosteric mechanism in which effector-induced conformational changes are required to increase the affinity for Mg2+ and the substrate
Function: metabolism (the nucleotide salvage pathway is regulated at a molecular level); the enzyme interferes with the phosphorylation-dependent activation of nucleoside analogues used in the treatment of cancer and viral diseases; physiological function (cytosolic 5'-nucleotidase II catalyzes the dephosphorylation of 6-hydroxypurine nucleoside 5'-monophosphates and participates in the regulation of purine nucleotide pools within the cell)
Localisation: cytosol
Variants: D52N (site-directed mutagenesis, catalytically inactive active site residue)
Subunits: cN-II is a relatively large enzyme of the structural HAD superfamily, which contains, besides the alpha/beta-Rossmann fold and the four-helix bundle, non-conserved regions involved in effector binding and subunit-subunit interactions; tetramer (cN-II functions as a tetramer forming a dimer of dimers, structural basis for the allosteric regulation and substrate recognition of cytosolic 5-nucleotidase II, overview. The effector binding site, corresponding to effector site 1, is located close to one of the subunit interfaces where the effector takes part in subunit-subunit interactions by forming electrostatic interactions between the effector phosphates and the positively charged residues of each subunit)
Crystal structure: analysis of crystal structures of the inactive D52N mutant enzyme in apoform or in complexes with 1. 2,3-bisphosphoglycerate, 2. IMP/ATP, 3. IMP/2,3-bisphosphoglycerate, 4. GMP/diadenosine tetraphosphate, 5. dGMP/dATP, or 6. UMP/ATP, overview. Crystallization by sitting drop vapor diffusion method with sitting drops of 300 nl at a protein solution/reservoir solution ratio of 2:1, the reservoir solution contains 0.1 M bicine, pH 9.0, and 10% w/v PEG 6000, with 20 mM MgCl2, 10 mM dATP, and 10 mM dGMP added to the protein solution, 7.7 mg/ml protein, 1-2 weeks at 4°C, to obtain the enzyme complexes the crystals are soaked in 0.01 ml drops of reservoir solution supplemented with 10 mM of the corresponding substrate/activator and 20 mM MgCl2 for 90 min, X-ray diffraction structure determination and analysis at A resolution
Cloning: expression of mutant D52N in Escherichia coli strain BL21(DE)-R3-pRARE2
Names used: cN-II; cytosolic 5'-nucleotidase II; cN-II is a relatively large enzyme of the structural HAD superfamily

Bjelobaba, I.; Parabucki, A.; Lavrnja, I.; Stojkov, D.; Dacic, S.; Pekovic, S.; Rakic, L.; Stojiljkovic, M.; Nedeljkovic, N. Dynamic changes in the expression pattern of ecto-5'-nucleotidase in the rat model of cortical stab injury (2011), J. Neurosci. Res., 89, 862-873.
Organisms: Rattus norvegicus, Rattus norvegicus Wistar
Natural substrates and products: 5'-AMP + H2O -> adenosine + phosphate [Rattus norvegicus, Rattus norvegicus Wistar]
Inhibitors (-): ADP (feed-forward inhibition) [Rattus norvegicus]; ATP (feed-forward inhibition) [Rattus norvegicus]
Function: metabolism (the key and rate-limiting enzyme in the ectonucleotidase pathway is ecto-5'-nucleotidase, which catalyzes the final step of dephosphorylation of AMP to adenosine) [Rattus norvegicus]; unilateral cortical stab injury causes a rapid and irreversible loss of the enzyme from neurons, accounting for a decrease in the overall enzyme expression, accompanied with a gradual increase in e-5NT-positive astrocytes, accounting for upregulation of the enzyme levels in the injured area. CSI induces dynamic changes in the expression pattern of e-5NT that modify the ATP/adenosine ratio and the extent of P1 and P2 receptors activation and, therefore, outcome of the pathological processes after cortical stab injury [Rattus norvegicus]
Expression: up-regulated (unilateral cortical stab injury causes a rapid and irreversible loss of the enzyme from neurons, accounting for a decrease in the overall enzyme expression, accompanied with a gradual increase in e-5NT-positive astrocytes, accounting for upregulation of the enzyme levels in the injured area. CSI induces dynamic changes in the expression pattern of e-5NT that modify the ATP/adenosine ratio and the extent of P1 and P2 receptors activation and, therefore, outcome of the pathological processes after cortical stab injury) [Rattus norvegicus]
Source tissue: astrocyte [Rattus norvegicus]; brain (presence of the enzyme in the membranes surrounding neuronal somata and apical dendrites and less frequently in astrocytes) [Rattus norvegicus]; neuron [Rattus norvegicus]
Names used: CD73 [Rattus norvegicus]; e-5NT [Rattus norvegicus]; ecto-5'-nucleotidase [Rattus norvegicus]

Bogan, K.; Brenner, C. 5'-Nucleotidases and their new roles in NAD+ and phosphate metabolism (2010), New J. Chem., 34, 845-853.
Organisms: Corynebacterium glutamicum, Saccharomyces cerevisiae, Homo sapiens
Protein: gene NT5E at 6q14-q21 encodes CD73 [Homo sapiens]
Natural substrates and products: 5'-AMP + H2O -> adenosine + phosphate [Homo sapiens]; 5'-CMP + H2O -> cytidine + phosphate [Homo sapiens]; 5'-CMP + H2O -> cytidine + phosphate (Sdt1) [Saccharomyces cerevisiae]; 5'-dCMP + H2O -> 2'-deoxycytidine + phosphate [Homo sapiens]; 5'-dGMP + H2O -> deoxyguanosine + phosphate [Homo sapiens]; 5'-dIMP + H2O -> deoxyinosine + phosphate [Homo sapiens]; 5'-dTMP + H2O -> deoxythymidine + phosphate [Homo sapiens]; 5'-dUMP + H2O -> deoxyuridine + phosphate [Homo sapiens]; 5'-GMP + H2O -> guanosine + phosphate [Homo sapiens]; 5'-IMP + H2O -> inosine + phosphate [Homo sapiens]; 5'-IMP + H2O -> inosine + phosphate (Isn1) [Saccharomyces cerevisiae]; 5'-UMP + H2O -> uridine + phosphate [Homo sapiens]; 5'-UMP + H2O -> uridine + phosphate (Sdt1) [Saccharomyces cerevisiae]; 5'-XMP + H2O -> xanthosine + phosphate [Homo sapiens]; Sdt1 is highly specific for 5'-UMP and 5'-CMP, and shows negligible activity on purine nucleoside monophosphates, 3'-monophosphates or nucleoside triphosphates [Saccharomyces cerevisiae]; Usha, Pho5, Sdt1 and Phm8 are phosphate starvation-induced 5'-nucleotidases with diverse substrate specificities that liberate phosphate under phosphate starvation conditions [Homo sapiens]
Substrates and products: 2'-chloro-2'-deoxyAMP + H2O -> 2'-chloro-2'-deoxyadenosine + phosphate (cNII) [Homo sapiens]; 3'-azido-3'deoxy-dTMP + H2O -> 3'-azido-3'-deoxythymidine + phosphate (cNII) [Homo sapiens]; 5'-AMP + H2O -> adenosine + phosphate (CD73) [Homo sapiens]; 5'-CMP + H2O -> cytidine + phosphate (CD73) [Homo sapiens]; 5'-dCMP + H2O -> 2'-deoxycytidine + phosphate (CD73) [Homo sapiens]; 5'-dGMP + H2O -> deoxyguanosine + phosphate (cNII) [Homo sapiens]; 5'-dIMP + H2O -> deoxyinosine + phosphate (cNII) [Homo sapiens]; 5'-dTMP + H2O -> deoxythymidine + phosphate (CD73) [Homo sapiens]; 5'-dUMP + H2O -> deoxyuridine + phosphate (CD73) [Homo sapiens]; 5'-GMP + H2O -> guanosine + phosphate (cNII, CD73) [Homo sapiens]; 5'-IMP + H2O -> inosine + phosphate (cNII, CD73) [Homo sapiens]; 5'-UMP + H2O -> uridine + phosphate (CD73) [Homo sapiens]; 5'-XMP + H2O -> xanthosine + phosphate (cNII, CD73) [Homo sapiens]; 5-fluoro-dUMP + H2O -> 5-fluoro-uridine + phosphate (cNII) [Homo sapiens]
Activators (+): 2,3-bisphosphoglycerate (activates cytosolic 5'-nucleotidase II) [Homo sapiens]; ATP (activates cytosolic 5'-nucleotidase II) [Homo sapiens]; dATP (activates cytosolic 5'-nucleotidase II) [Homo sapiens]; Diadenosine tetraphosphate (activates cytosolic 5'-nucleotidase II by increase binding and dimer formation, interface binding structure modeling) [Homo sapiens]
Inhibitors (-): alpha/beta-methylene-ADP (a specific CD73 inhibitor) [Homo sapiens]
KM: complex allosteric regulation of cytosolic 5'-nucleotidase II [Homo sapiens]; 1.2 mM for 5'-UMP (5'-nucleotidase Sdt1, pH not specified in the publication, temperature not specified in the publication) [Saccharomyces cerevisiae]; 2.3 mM for 5'-CMP (5'-nucleotidase Sdt1, pH not specified in the publication, temperature not specified in the publication) [Saccharomyces cerevisiae]
Specific activity: 16600 µmol/min/mg (substrate IMP, 5'-nucleotidase Isn1, pH not specified in the publication, temperature not specified in the publication) [Saccharomyces cerevisiae]
Function: malfunction (cytosolic 5'-nucleotidase cN-II is implicated in drug resistance in patients and dephosphorylates 5-fluoro-dUMP, 3'-azido-3-dTMP, 2'-chloro-2'-deoxyAMP, and related compounds, which represent the monophosphorylated forms of nucleoside prodrugs) [Homo sapiens]; metabolism (5'-nucleotidases are involved in the purine and pyrimidine nucleotide metabolic pathways, overview. CD73 enzymatic activity is implicated in two major extracellular metabolic pathways with distinct physiological roles, extracellular adenosine nucleotide and NAD+ metabolism) [Homo sapiens]; CD73 is highly induced by ischemia and hypoxia, and increased expression in cardiac ischemia is mediated by a positive feedback loop involving adenosine [Homo sapiens]; physiological function (5'-nucleotidase activities regulate the quantity of nucleotides generated from both de novo and salvage pathways, overview. 5'-Nucleotidase designates a set of enzymes, which catalyze the hydrolysis of ribonucleoside and deoxyribonucleoside monophosphates into the corresponding nucleosides plus phosphate. 5'-Nucleotidases are classified according to subcellular localization, nucleobase specificity and their ability to hydrolyze deoxynucleoside monophosphate substrates. Membrane-bound 5'-nucleotidases are ectoenzymes principally involved in salvage of extracellular nucleosides, and often display a preference toward adenosine monophosphate, thereby modulating signal transduction cascades involving purinergic receptors. Cytosolic 5'-nucleotidases are members of the haloacid dehalogenase superfamily of enzymes, which are two-domain proteins containing a modified Rossman fold as the core and a variable cap structure. Extracellular and intracellular 5'-nucleotidase activities participate in purine and pyrimidine salvage to support balanced synthesis of nucleotides, which is critical for maintaining high fidelity DNA replication. The major physiological roles for CD73 in extracellular adenosine metabolism are severalfold, overview. cNII is subject to complex allosteric regulation) [Homo sapiens]; physiological function (5'-nucleotidase UshA is required for growth when nucleotides are provided as the sole source of phosphate, a condition that is likely relevant to bacterial growth in the wild) [Corynebacterium glutamicum]; physiological function (ISN1 is responsible for virtually all IMP 5'-nucleotidase activity in budding yeast cells and is required for cells to release inosine into the culture medium) [Saccharomyces cerevisiae]
Expression: up-regulated (5'-nucleotidase UshA is induced when phosphate is limiting) [Corynebacterium glutamicum]; up-regulated (5'-nucleotidases Sdt1 and Phm8 are induced at the transcript level by phosphate starvation) [Saccharomyces cerevisiae]; up-regulated (CD73 is highly induced by ischemia and hypoxia, and increased expression in cardiac ischemia is mediated by a positive feedback loop involving adenosine. Though CD73 is mainly regulated transcriptionally, cross linking of CD38, a cell surface glycoprotein with cyclic ADP-ribose hydrolase activity, causes upregulation of CD73 via export of protein to the cell surface that is independent of new transcription) [Homo sapiens]
Localisation: cell surface (CD73) [Homo sapiens]; cytosol [Homo sapiens]; extracellular [Corynebacterium glutamicum]; extracellular (cell surface) [Homo sapiens]; intracellular [Homo sapiens]; membrane (membrane-bound 5'-nucleotidases are ectoenzymes) [Homo sapiens]
Source tissue: B-lymphocyte (CD73 is a lymphocyte surface antigen) [Homo sapiens]; dendritic cell (CD73) [Homo sapiens]; forestomach (CD73) [Homo sapiens]; kidney (CD73) [Homo sapiens]; the enzyme is ubiquitously expressed among cell types. Quantitative real time-PCR for determination of CD73 distribution. CD73 is widely expressed in vertebrate tissues and is prominently expressed on B and T cells and certain types of dendritic cells. It shows variable expression among cell types within other tissues including skeletal muscle, thymus, spleen, kidney and forestomach [Homo sapiens]; skeletal muscle (CD73) [Homo sapiens]; spleen (CD73) [Homo sapiens]; T-lymphocyte (CD73 is a lymphocyte surface antigen) [Homo sapiens]; thymus (CD73) [Homo sapiens]
Subunits: homodimer (CD73) [Homo sapiens]; tetramer (cytosolic 5'-nucleotidase II, cNII, is a tetramer, formed from two homodimers) [Homo sapiens]
Molecular weight: 71000 Da (homodimeric CD73) [Homo sapiens]
Cloning: gene NT5E at 6q14-q21 encodes CD73 [Homo sapiens]
Names used: 5'-nucleotidase [Corynebacterium glutamicum]; CD73 [Homo sapiens]; cNII [Homo sapiens]; cytosolic 5'-nucleotidase [Homo sapiens]; cytosolic 5'-nucleotidase II [Homo sapiens]; Isn1 [Saccharomyces cerevisiae]; membrane-bound 5'-nucleotidase [Homo sapiens]; cytosolic 5'-nucleotidases are members of the haloacid dehalogenase superfamily. CD73 belongs to a conserved superfamily of metallophosphodiesterases [Homo sapiens]; the Isn1 polypeptide is a member of the HAD superfamily [Saccharomyces cerevisiae]; NMN 5'-nucleotidase [Saccharomyces cerevisiae]; Phm8 [Homo sapiens, Saccharomyces cerevisiae]; Pho5 [Homo sapiens]; Sdt1 [Homo sapiens, Saccharomyces cerevisiae]; UshA [Homo sapiens, Corynebacterium glutamicum]

De Jesus, J.B.; Cosentino-Gomes, D.; Meyer-Fernandes, J.R. Characterization of an ecto-5'-nucleotidase activity present on the cell surface of Tritrichomonas foetus (2011), Vet. Parasitol., 179, 50-56.
Organisms: Tritrichomonas suis
Natural substrates and products: 5'-AMP + H2O -> adenosine + phosphate
Metals and ions: Mg2+, Mn2+, Sr2+, or Ca2+, as well as the metal chelators EGTA or EDTA, have no effect on the ecto-5'-nucleotidase activity
Inhibitors (-): Ammonium molybdate; no inhibition of the enzyme by phosphatase inhibitors. i.e. sodium orthovanadate and sodium fluoride
KM: Michaelis-Menten kinetics; 0.49 mM for 5'-AMP (pH 7.2, 36°C)
Function: metabolism (Trichomonas foetus is devoid of the ability to synthesize purine nucleotides de novo, depending instead on salvaging purines from the host environment. Ecto-5'-nucleotidase catalyzes the final step of extracellular nucleotide degradation, the hydrolysis of nucleoside 5'-monophosphates to the corresponding nucleosides and phosphate)
Localisation: cell surface (plasma membrane-bound ecto-enzyme activity); extracellular (plasma membrane-bound ecto-enzyme activity); plasma membrane (plasma membrane-bound ecto-enzyme activity)
pH optimum: 7.2 (assay at)
Temperature optimum: 36 °C (assay at)
Names used: CD73; ecto-5'-nucleotidase

Sadej, R.; Skladanowski, A.C. Dual, enzymatic and non-enzymatic, function of ecto-5-nucleotidase (eN, CD73) in migration and invasion of A375 melanoma cells (2012), Acta Biochim. Pol., 59, 647-652.
Organisms: Homo sapiens
Inhibitors (-): concanavalin A (upon blockade of enzyme by concanavalin A, the strength of adhesion to different extracellular matrix proteins is not altered, but at the same time the invasion ability of the cells is decreased)
Function: physiological function (upon blockade of enzyme by concanavalin A, the strength of adhesion to different extracellular matrix proteins is not altered, but at the same time the invasion ability of the cells is decreased. Knocking down the enzyme in melanoma cells does not influence cell invasion but abolishes their migration on tenascin C, indicating that an enzyme-tenascin C complex is involved in cell migration and invasion and thus in the regulation of melanoma progression)
Source tissue: A-375 cell
Application: medicine (knocking down the enzyme in melanoma cells does not influence cell invasion but abolishes their migration on tenascin C, indicating that an enzyme-tenascin C complex is involved in cell migration and invasion and thus in the regulation of melanoma progression)

Heuts, D.P.; Weissenborn, M.J.; Olkhov, R.V.; Shaw, A.M.; Gummadova, J.; Levy, C.; Scrutton, N.S. Crystal structure of a soluble form of human CD73 with ecto-5-nucleotidase activity (2012), ChemBioChem, 13, 2384-2391.
Organisms: Homo sapiens
Protein: NT5E (Q6NZX3)
Substrates and products: 5'-AMP + H2O -> adenosine + phosphate; 5'-CMP + H2O -> cytidine + phosphate; 5'-dAMP + H2O -> deoxyadenosine + phosphate; 5'-GMP + H2O -> guanosine + phosphate; 5'-IMP + H2O -> inosine + phosphate; 5'-TMP + H2O -> thymidine + phosphate; 5'-UMP + H2O -> uridine + phosphate; poor substrate: beta-nicotinamide mononucleotide
Metals and ions: Co2+ (30% recovery of initial activity with EDTA-treated enzyme); no effect: Mg2+; divalent metal ion is required; Zn2+ (60% recovery of initial activity with EDTA-treated enzyme)
Inhibitors (-): Cu2+ (further inhibition of the residual activity in EDTA-treated enzyme); EDTA (2 mM, 5% residual activity); Fe2+ (further inhibition of the residual activity in EDTA-treated enzyme)
KM: 0.0038 mM for 5'-AMP (37°C, pH not specified in the publication); 0.0065 mM for 5'-GMP (37°C, pH not specified in the publication); 0.0071 mM for 5'-IMP (37°C, pH not specified in the publication); 0.008 mM for 5'-TMP (37°C, pH not specified in the publication); 0.0316 mM for 5'-UMP (37°C, pH not specified in the publication); 0.0564 mM for 5'-CMP (37°C, pH not specified in the publication); 0.114 mM for 5'-dAMP (37°C, pH not specified in the publication)
kcat: 40 s-1 for 5'-TMP (37°C, pH not specified in the publication); 104 s-1 for 5'-IMP (37°C, pH not specified in the publication); 132 s-1 for 5'-GMP (37°C, pH not specified in the publication); 174 s-1 for 5'-dAMP (37°C, pH not specified in the publication); 187 s-1 for 5'-AMP (37°C, pH not specified in the publication); 202 s-1 for 5'-CMP (37°C, pH not specified in the publication); 289 s-1 for 5'-UMP (37°C, pH not specified in the publication)
kcat/KM: 1500 mM-1 s-1 for 5'-dAMP (37°C, pH not specified in the publication); 3600 mM-1 s-1 for 5'-CMP (37°C, pH not specified in the publication); 5000 mM-1 s-1 for 5'-TMP (37°C, pH not specified in the publication); 9100 mM-1 s-1 for 5'-UMP (37°C, pH not specified in the publication); 14700 mM-1 s-1 for 5'-IMP (37°C, pH not specified in the publication); 20300 mM-1 s-1 for 5'-GMP (37°C, pH not specified in the publication); 48800 mM-1 s-1 for 5'-AMP (37°C, pH not specified in the publication)
Localisation: soluble
Post-translational modification: glycoprotein (sequence contains four potential gycosylation sites, Asn53, Asn311, Asn333 and Asn403. The enzyme is decorated with a variety of oligosaccharide structures)
Subunits: x * 65000, truncated form of enzyme
Molecular weight: 65000 Da (x * 65000, truncated form of enzyme)
Crystal structure: soluble form of human soluble CD73 at 2.2 A resolution, a truncated form of CD73, residues 27549, that retains ecto-5'-nucleotidase activity. Structure reveals a conserved loop that is directly involved in the dimer-dimer interaction showing that the two subunits of the dimer are not linked by disulfide bridges
Names used: CD73

Iqbal, J.; Saeed, A.; Raza, R.; Matin, A.; Hameed, A.; Furtmann, N.; Lecka, J.; Sevigny, J.; Bajorath, J. Identification of sulfonic acids as efficient ecto-5-nucleotidase inhibitors (2013), Eur. J. Med. Chem., 70, 685-691.
Organisms: Homo sapiens, Rattus norvegicus
Protein: ecto-5'-nucleotidase [Homo sapiens, Rattus norvegicus]
Inhibitors (-): 1-amino-4-bromo-9,10-dioxo-9,10-dihydroanthracene-2-sulfonic acid [Homo sapiens, Rattus norvegicus]; 4-(3-methyl-5-oxo-4,5-dihydro-1H-pyrazol-1-yl)benzenesulfonic acid (compound shows high cytotoxicity on H157 cells, with about 72% at 100 mM final concentration) [Homo sapiens]; 4-(3-methyl-5-oxo-4,5-dihydro-1H-pyrazol-1-yl)benzenesulfonic acid [Rattus norvegicus]; 6-amino-4-hydroxynaphthalene-2-sulfonic acid (most potent inhibitor of the screen) [Homo sapiens, Rattus norvegicus]
IC50: 0.00132 mM for 6-amino-4-hydroxynaphthalene-2-sulfonic acid (pH 7.4, 37°C) [Homo sapiens]; 0.004 mM for 1-amino-4-bromo-9,10-dioxo-9,10-dihydroanthracene-2-sulfonic acid (pH 7.4, 37°C) [Homo sapiens]; 0.0061 mM for 4-(3-methyl-5-oxo-4,5-dihydro-1H-pyrazol-1-yl)benzenesulfonic acid (pH 7.4, 37°C) [Homo sapiens]; 0.0104 mM for 6-amino-4-hydroxynaphthalene-2-sulfonic acid (pH 7.4, 37°C) [Rattus norvegicus]; 0.027 mM for 1-amino-4-bromo-9,10-dioxo-9,10-dihydroanthracene-2-sulfonic acid (pH 7.4, 37°C) [Rattus norvegicus]; 0.0443 mM for 4-(3-methyl-5-oxo-4,5-dihydro-1H-pyrazol-1-yl)benzenesulfonic acid (pH 7.4, 37°C) [Rattus norvegicus]

Meurillon, M.; Marton, Z.; Hospital, A.; Jordheim, L.P.; Bejaud, J.; Lionne, C.; Dumontet, C.; Perigaud, C.; Chaloin, L.; Peyrottes, S. Structure-activity relationships of beta-hydroxyphosphonate nucleoside analogues as cytosolic 5-nucleotidase II potential inhibitors: synthesis, in vitro evaluation and molecular modeling studies (2014), Eur. J. Med. Chem., 77, 18-37.
Organisms: Homo sapiens
Protein: NT5C2 (P49902)
Inhibitors (-): 1-(6-deoxy-6-phosphono-beta-D-allofuranosyl)-5-(2-(E)-phenylvinyl)-cytosine; 1-(6-deoxy-6-phosphono-beta-D-allofuranosyl)-5-phenyl-cytosine; 1-(6-deoxy-6-phosphono-beta-D-allofuranosyl)-cytosine
Ki: 1.14 mM for 1-(6-deoxy-6-phosphono-beta-D-allofuranosyl)-5-(2-(E)-phenylvinyl)-cytosine (pH 6.5, 37°C); 1.74 mM for 1-(6-deoxy-6-phosphono-beta-D-allofuranosyl)-cytosine (pH 6.5, 37°C); 2.01 mM for 1-(6-deoxy-6-phosphono-beta-D-allofuranosyl)-5-phenyl-cytosine (pH 6.5, 37°C)
Localisation: cytosol
Crystal structure: molecular modeling study using inhibitor 1-(6-deoxy-6-phosphono-beta-D-allofuranosyl)-5-(2-(E)-phenylvinyl)-cytosine
Names used: cN-II